RNR3 (SGD:S000001328)
GO-CAM causal activity model. Organism: Saccharomyces cerevisiae S288C.

Annotated activities:
- RNR3 acts in deoxyribonucleotide biosynthetic process [PMID 5459124]
Other statements:
- RNR3 (contributes to ribonucleoside-diphosphate reductase activity, thioredoxin disulfide as acceptor) [PMID 11893751]
- RNR3 (located in cytoplasm) [PMID 12732713]
- RNR3 (located in mitochondrion) [PMID 14576278]
- RNR3 (part of ribonucleoside-diphosphate reductase complex) [PMID 10716984]